NAD(+) biosynthesis in Escherichia coli O157:H7 (strain EC4115 / EHEC)

Class: Cofactor biosynthesis

Sub-pathway: nicotinate D-ribonucleotide from nicotinate
Step 1 of 1: Nicotinate phosphoribosyltransferase, gene pncB (ECH74115_1092), UniProt B5YT65, EC 6.3.4.21
  5-phospho-alpha-D-ribose 1-diphosphate + nicotinate + ATP + H2O = nicotinate beta-D-ribonucleotide + ADP + phosphate + diphosphate [RHEA:36163]
  Function: Catalyzes the synthesis of beta-nicotinate D-ribonucleotide from nicotinate and 5-phospho-D-ribose 1-phosphate at the expense of ATP.
  Evidence for the pathway: by sequence model

Sub-pathway: deamido-NAD(+) from nicotinate D-ribonucleotide
Step 1 of 1: Probable nicotinate-nucleotide adenylyltransferase, gene nadD (ECH74115_0728), UniProt B5YQJ1, EC 2.7.7.18
  nicotinate beta-D-ribonucleotide + ATP + H(+) = deamido-NAD(+) + diphosphate [RHEA:22860]
  Function: Catalyzes the reversible adenylation of nicotinate mononucleotide (NaMN) to nicotinic acid adenine dinucleotide (NaAD).
  Evidence for the pathway: by sequence model

Sub-pathway: NAD(+) from deamido-NAD(+) (ammonia route)
Step 1 of 1: NH(3)-dependent NAD(+) synthetase, gene nadE (ECH74115_2458), UniProt B5YQ27, EC 6.3.1.5
  deamido-NAD(+) + NH4(+) + ATP = AMP + diphosphate + NAD(+) + H(+) [RHEA:21188]
  Evidence for the pathway: by sequence model
